Drug: Zinc iodide
KEGG drug D04837

Properties:
* Formula: ZnI2
* Exact mass: 317.7381
* Mol weight: 319.19

Efficacy:
* Disinfectant

Comment:
* Component of Iodine zinc iodide for Kantop (TN)

Cross-references:
* CAS: 10139-47-6
* PubChem: 17398188
* NIKKAJI: J44.260G
